MNXR167306: reaction in the MetaNetX namespace

Reaction: 1-hexadecanoyl-2-(9Z)-hexadecenoyl-sn-glycero-3-phosphoethanolamine + CoA = (9Z)-hexadecenoyl-CoA + 1-hexadecanoyl-sn-glycero-3-phosphoethanolamine
Mass and charge balanced.
Compounds:
- 1-hexadecanoyl-2-(9Z)-hexadecenoyl-sn-glycero-3-phosphoethanolamine (MNXM1107551; chebi:73999), C37H72NO8P, charge 0, SMILES CCCCCC/C=C\CCCCCCCC(=O)O[C@H](COC(=O)CCCCCCCCCCCCCCC)COP(=O)([O-])OCC[NH3+]
- CoA (MNXM727276; chebi:57287), C21H32N7O16P3S, charge -4, SMILES CC(C)(COP(=O)([O-])OP(=O)([O-])OC[C@H]1O[C@@H](N2C=NC3=C2N=CN=C3N)[C@H](O)[C@@H]1OP(=O)([O-])[O-])[C@@H](O)C(=O)NCCC(=O)NCCS
- (9Z)-hexadecenoyl-CoA (MNXM1364251; chebi:61540), C37H60N7O17P3S, charge -4, SMILES CCCCCC/C=C\CCCCCCCC(=O)SCCNC(=O)CCNC(=O)[C@H](O)C(C)(C)COP(=O)([O-])OP(=O)([O-])OC[C@H]1O[C@@H](N2C=NC3=C2N=CN=C3N)[C@H](O)[C@@H]1OP(=O)([O-])[O-]
- 1-hexadecanoyl-sn-glycero-3-phosphoethanolamine (MNXM32511; chebi:73004), C21H44NO7P, charge 0, SMILES CCCCCCCCCCCCCCCC(=O)OC[C@@H](O)COP(=O)([O-])OCC[NH3+]

The same reaction in each source database:
- Rhea 37419: 1-hexadecanoyl-sn-glycero-3-phosphoethanolamine + (9Z)-hexadecenoyl-CoA = 1-hexadecanoyl-2-(9Z)-hexadecenoyl-sn-glycero-3-phosphoethanolamine + CoA
